Caption: (1.5 column) Engineered pathway for de novo production of diverse methylxanthines. Yellow: changes to central metabolism. Pink: major caffeine biosynthetic pathway from plants. Blue: minor pathway engineered in S. cerevisiae. Enzymes are abbreviated in red: 5′-NT, 5′-nucleotidase; XPT, xanthine phosphoribosyltransferase; NS, nucleosidase; XMT, xanthosine N-methyltransferase; TS, theobromine synthase; N3MT, N3-methyltransferase; CS, caffeine synthase; N1MT, N1-methyltransferase. Gray: Xanthine ring numbering.
Paper: Engineering a microbial platform for de novo biosynthesis of diverse methylxanthines. Maureen McKeague, et al. Metab Eng. ;38:191-203. PMC5107131, F1
Pathway figure: (1.5 column) Engineered pathway for de novo production of diverse methylxanthines
